Seasonal Timing of Flowering in Arabidopsis thaliana.(A) A winter annual Arabidopsis line without prolonged cold exposure
Genetic and Epigenetic Understanding of the Seasonal Timing of Flowering. Yuehui He, et al. Plant Commun. 2020 Jan 13;1(1):100008. PMC7747966, F1

Seasonal Timing of Flowering in Arabidopsis thaliana.(A) A winter annual Arabidopsis line without prolonged cold exposure. FRIGIDA activates the expression of the floral repressor FLC (for FLOWERING LOCUS C), which directly represses the expression of the florigenic FT (for FLOWERING LOCUS T) gene to inhibit flowering.(B) After experiencing winter cold, Arabidopsis winter annuals in temperate regions flower in late spring in response to increasing day length. Winter cold, through the vernalization pathway, represses FLC expression and thus relieves FT repression. This enables long-day induction of FT expression by the photoperiod pathway to promote flowering. FT feedback represses FLC expression.
